Coatomer subunit epsilon (gene COPE, UniProt O14579, HMDBP08333, locus 19p13.11); also called Epsilon-COP, Epsilon-coat protein

Organism: Homo sapiens
Location: Cytoplasm; Golgi apparatus membrane; Peripheral membrane protein; Peripheral membrane protein; Cytoplasmic vesicle; Cytoplasmic side; Cytoplasmic side; COPI-coated vesicle membrane
General function: Involved in structural molecule activity
Specific function: The coatomer is a cytosolic protein complex that binds to dilysine motifs and reversibly associates with Golgi non- clathrin-coated vesicles, which further mediate biosynthetic protein transport from the ER, via the Golgi up to the trans Golgi network. Coatomer complex is required for budding from Golgi membranes, and is essential for the retrograde Golgi-to-ER transport of dilysine-tagged proteins. In mammals, the coatomer can only be recruited by membranes associated to ADP-ribosylation factors (ARFs), which are small GTP-binding proteins; the complex also influences the Golgi structural integrity, as well as the processing, activity, and endocytic recycling of LDL receptors
Domains: Coatomer_E (PF04733)

Associated metabolites
Guanosine triphosphate

Gene Ontology
Component: copi vesicle coat; vesicle coat; membrane coat; protein complex; macromolecular complex
Function: binding; structural molecule activity; protein binding
Process: transport; establishment of localization; vesicle-mediated transport; golgi vesicle transport; retrograde vesicle-mediated transport, golgi to er

References
PMID 15489334, PMID 18669648, PMID 19690332, PMID 18691976, PMID 11230166, PMID 15057824